Cpap (MGI:MGI:2684927)
GO-CAM causal activity model. Organism: Mus musculus.

Annotated activities:
- Cpap has gamma-tubulin binding [GO_REF:0000008]
- Cpap acts causally upstream of or within non-motile cilium assembly [PMID 23213448]
- Cpap acts causally upstream of or within centriole assembly [PMID 24706806]
- Cpap acts causally upstream of or within smoothened signaling pathway [PMID 24706806]
- Cpap acts causally upstream of or within positive regulation of receptor signaling pathway via JAK-STAT [GO_REF:0000008]
- Cpap acts causally upstream of or within astral microtubule nucleation [GO_REF:0000008]
- Cpap acts causally upstream of or within centrosome duplication [PMID 23213448]
- Cpap acts causally upstream of or within motile cilium assembly [PMID 24706806]
- Cpap acts causally upstream of or within positive regulation of non-motile cilium assembly [PMID 23213448]
- Cpap acts causally upstream of or within centriole replication [PMID 24706806]
- Cpap has protein binding; input Stat5a [PMID 12198240]
- Cpap has transcription coactivator activity [GO_REF:0000008]
Other statements:
- Cpap (located in centriole) [PMID 23213448]
- Cpap (located in centrosome) [GO_REF:0000008]
- Cpap (located in ciliary basal body) [PMID 23213448]
- Cpap (located in cytoplasm) [GO_REF:0000008]